MNXR157554: GDP-perosamine synthase

Reaction: GDP-alpha-D-perosamine (MNXM1093021) + 2-oxoglutarate (MNXM1368744) = GDP-4-dehydro-alpha-D-rhamnose (MNXM1104155) + L-glutamate (MNXM741173)
Not balanced or not checked.

The same reaction in each source database:
- BiGG GDPPS (GDP-perosamine synthase): 2-Oxoglutarate + GDP-alpha-D-perosamine = GDP-4-dehydro-6-deoxy-D-mannose + L-Glutamate
